RHEA:69615: an N(4)-{beta-D-GlcNAc-(1->2)-alpha-D-Man-(1->3)-[alpha-D-Man-(1->6)]-beta-D-Man-(1->4)-beta-D-GlcNAc-(1->4)-beta-D-GlcNAc}-L-asparaginyl-[protein] + UDP-N-acetyl-alpha-D-glucosamine = an N(4)-{beta-D-GlcNAc-(1->2)-[beta-D-GlcNAc-(1->4)]-alpha-D-Man-(1->3)-[alpha-D-Man-(1->6)]-beta-D-Man-(1->4)-beta-D-GlcNAc-(1->4)-beta-D-GlcNAc}-L-asparaginyl-[protein] + UDP + H(+)

Left side:
- an N(4)-{beta-D-GlcNAc-(1->2)-alpha-D-Man-(1->3)-[alpha-D-Man-(1->6)]-beta-D-Man-(1->4)-beta-D-GlcNAc-(1->4)-beta-D-GlcNAc}-L-asparaginyl-[protein]: GENERIC:14369; reactive part an N(4)-{beta-D-GlcNAc-(1->2)-alpha-D-Man-(1->3)-[alpha-D-Man-(1->6)]-beta-D-Man-(1->4)-beta-D-GlcNAc-(1->4)-beta-D-GlcNAc}-L-Asn residue (CHEBI:60615)
- UDP-N-acetyl-alpha-D-glucosamine [UDP-N-acetyl-α-D-glucosamine(2−)]: CHEBI:57705; formula C17H25N3O17P2, charge -2; SMILES CC(=O)N[C@H]1[C@@H](OP(=O)([O-])OP(=O)([O-])OC[C@H]2O[C@@H](n3ccc(=O)[nH]c3=O)[C@H](O)[C@@H]2O)O[C@H](CO)[C@@H](O)[C@@H]1O
Right side:
- an N(4)-{beta-D-GlcNAc-(1->2)-[beta-D-GlcNAc-(1->4)]-alpha-D-Man-(1->3)-[alpha-D-Man-(1->6)]-beta-D-Man-(1->4)-beta-D-GlcNAc-(1->4)-beta-D-GlcNAc}-L-asparaginyl-[protein]: GENERIC:17732; reactive part N(4)-{beta-D-GlcNAc-(1->2)-[beta-D-GlcNAc-(1->4)]-alpha-D-Man-(1->3)-[alpha-D-Man-(1->6)]-beta-D-Man-(1->4)-beta-D-GlcNAc-(1->4)-beta-D-GlcNAc}-L-Asn residue (CHEBI:187873)
- UDP [UDP(3−)]: CHEBI:58223; formula C9H11N2O12P2, charge -3; SMILES O=c1ccn([C@@H]2O[C@H](COP(=O)([O-])OP(=O)([O-])[O-])[C@@H](O)[C@H]2O)c(=O)[nH]1
- H(+) [hydron]: CHEBI:15378; formula H, charge 1; SMILES [H+]
Reaction SMILES (left to right): *N[C@@H](CC(=O)N[C@@H]1O[C@H](CO)[C@@H](O[C@@H]2O[C@H](CO)[C@@H](O[C@@H]3O[C@H](CO[C@H]4O[C@H](CO)[C@@H](O)[C@H](O)[C@@H]4O)[C@@H](O)[C@H](O[C@H]4O[C@H](CO)[C@@H](O)[C@H](O)[C@@H]4O[C@@H]4O[C@H](CO)[C@@H](O)[C@H](O)[C@H]4NC(C)=O)[C@@H]3O)[C@H](O)[C@H]2NC(C)=O)[C@H](O)[C@H]1NC(C)=O)C(*)=O.CC(=O)N[C@H]1[C@@H](OP(=O)([O-])OP(=O)([O-])OC[C@H]2O[C@@H](N3C=CC(=O)NC3=O)[C@H](O)[C@@H]2O)O[C@H](CO)[C@@H](O)[C@@H]1O>>*N[C@@H](CC(=O)N[C@@H]1O[C@H](CO)[C@@H](O[C@@H]2O[C@H](CO)[C@@H](O[C@@H]3O[C@H](CO[C@H]4O[C@H](CO)[C@@H](O)[C@H](O)[C@@H]4O)[C@@H](O)[C@H](O[C@H]4O[C@H](CO)[C@@H](O[C@@H]5O[C@H](CO)[C@@H](O)[C@H](O)[C@H]5NC(C)=O)[C@H](O)[C@@H]4O[C@@H]4O[C@H](CO)[C@@H](O)[C@H](O)[C@H]4NC(C)=O)[C@@H]3O)[C@H](O)[C@H]2NC(C)=O)[C@H](O)[C@H]1NC(C)=O)C(*)=O.O=C1C=CN([C@@H]2O[C@H](COP(=O)([O-])OP(=O)([O-])[O-])[C@@H](O)[C@H]2O)C(=O)N1.[H+]
Status: approved, chemically balanced.

Enzymes curated in Swiss-Prot (12 proteins, 10 organisms):
- Bos taurus (Bovine): MGAT4A, Alpha-1,3-mannosyl-glycoprotein 4-beta-N-acetylglucosaminyltransferase A (O77836; physiological direction left-to-right; experimental; PMID:9278430)
- Homo sapiens (Human): MGAT4A, Alpha-1,3-mannosyl-glycoprotein 4-beta-N-acetylglucosaminyltransferase A (Q9UM21; physiological direction left-to-right; experimental; PMID:17006639); MGAT4B, Alpha-1,3-mannosyl-glycoprotein 4-beta-N-acetylglucosaminyltransferase B (Q9UQ53; physiological direction left-to-right; experimental; PMID:17006639)
- Danio rerio (Zebrafish) (Brachydanio rerio): mgat4bQ9UQ53, Alpha-1,3-mannosyl-glycoprotein 4-beta-N-acetylglucosaminyltransferase B (Q6GMK0; physiological direction left-to-right; by similarity)
- Gallus gallus (Chicken): MGAT4A, Alpha-1,3-mannosyl-glycoprotein 4-beta-N-acetylglucosaminyltransferase A (Q5F407; physiological direction left-to-right; by similarity)
- Macaca fascicularis (Crab-eating macaque) (Cynomolgus monkey): MGAT4A, Alpha-1,3-mannosyl-glycoprotein 4-beta-N-acetylglucosaminyltransferase A (Q4R854; physiological direction left-to-right; by similarity)
- Mus musculus (Mouse): Mgat4b, Alpha-1,3-mannosyl-glycoprotein 4-beta-N-acetylglucosaminyltransferase B (Q812F8; physiological direction left-to-right; by similarity); Mgat4a, Alpha-1,3-mannosyl-glycoprotein 4-beta-N-acetylglucosaminyltransferase A (Q812G0; physiological direction left-to-right; by similarity)
- Pongo abelii (Sumatran orangutan) (Pongo pygmaeus abelii): MGAT4A, Alpha-1,3-mannosyl-glycoprotein 4-beta-N-acetylglucosaminyltransferase A (Q5REP8; physiological direction left-to-right; by similarity)
- Rattus norvegicus (Rat): Mgat4a, Alpha-1,3-mannosyl-glycoprotein 4-beta-N-acetylglucosaminyltransferase A (Q5M854; physiological direction left-to-right; by similarity)
- Xenopus laevis (African clawed frog): mgat4a, Alpha-1,3-mannosyl-glycoprotein 4-beta-N-acetylglucosaminyltransferase A (Q6GQI7; physiological direction left-to-right; by similarity)
- Xenopus tropicalis (Western clawed frog) (Silurana tropicalis): mgat4a, Alpha-1,3-mannosyl-glycoprotein 4-beta-N-acetylglucosaminyltransferase A (A4IID1; physiological direction left-to-right; by similarity)

Literature: PMID:17006639
